Organism: Arabidopsis thaliana
Source: AraCyc 15.0

Steps:
1. 2 L-arginine + 3 NADPH + H+ + 4 oxygen => 2 L-citrulline + 2 nitric oxide + 3 NADP+ + 4 H2O (EC 1.14.13.39)
   enzyme: nitric oxide synthase, encoded by AT3G47450.1; evidence: computational
   enzyme: nitric-oxide synthase, encoded by AT3G57180.1, AT4G10620.1; evidence: computational
   follows step 3
2. L-aspartate + L-citrulline + ATP => H+ + L-arginino-succinate + diphosphate + AMP (EC 6.3.4.5)
   enzyme: argininosuccinate synthase, encoded by AT4G24830.1; evidence: computational
3. L-arginino-succinate => L-arginine + fumarate (EC 4.3.2.1)
   enzyme: argininosuccinate lyase, encoded by AT5G10920.1; evidence: computational
   enzyme: argininosuccinate lyase, gene not recorded; inhibited by L-arginino-succinate; Km fumarate 4500 µM; evidence: experimental, PMID 17651442

Genes (5): NOA1, BPG2, AT4G10620, AT4G24830, AT5G10920

The pathway described above is: L-citrulline-nitric oxide cycle

Identifier: PWY-4983
Synonyms: L-citrulline-NO cycle; nitric oxide biosynthesis II
Pathway class: L-arginine Degradation; L-arginine Biosynthesis; Nitric Oxide Biosynthesis
Linked pathways: L-arginine -> L-arginine biosynthesis II (acetyl cycle) -> urea cycle
Evidence: author statement, experimental
References: PMID 17513437, 11286923, 15231269, 14526079, 17030145, 17651442

Summary:
General background: The metabolism of L-arginine comprises various pathways that overlap and interconnect with each other such as the L-arginine biosynthesis II (acetyl cycle), urea cycle and the citrulline-nitric oxide cycle (this pathway). Nitric oxide (NO), the main product of this cycle, has been established for some time as a unique type of biological messenger in animal cells [PMID 17513437]. Moreover, also plants have been shown to produce NO in a variety of biochemical and chemical processes. NO has been reported to play an important role in signal transduction pathways and is included in such vital physiological responses as modulation of hormonal, wounding and defense responses, and regulation of cell death [PMID 11286923] [PMID 15231269].

About the pathway: The biosynthesis of NO in both plants and animals is primarily catalyzed by nitric oxide synthase (NOS). The debate whether or not NOS exists and operates in plants is ongoing. However, a nitric oxide synthase (AtNOS1) producing NO while converting L-arginine to citrulline has been identified and partially characterized in Arabidopsis thaliana [PMID 14526079]. Nevertheless, the controversies about the enzyme [PMID 17030145] demands further investigation to shed light on biosynthesis and regulation of NO production in plants. 

Argininosuccinate synthetase (ASS, EC 6.3.4.5) catalyses the condensation of citrulline and aspartate to form argininosuccinate, the immediate precursor of arginine. This enzyme has not yet been identified in Arabidopsis thaliana but the presence of argininosuccinate in Arabidopsis substantiates the existence of the reaction. The final step, the reversible conversion of argininosuccinate to arginate and fumarate catalyzed by the argininosuccinate lyase has been demonstrated in Arabidopsis; the enzyme was partially purified and characterized from Arabidopsis leaves [PMID 17651442]. This enzyme, together with argininosuccinate synthetase is also constituent of the arginine biosynthesis and the urea cycle indicating the complex regulation of these pathways in plants.
